Class: protein

Ligands:
AZD5582 (antagonist; pIC50 7.7; human; PMID 24320998)
GDC-0152 (antagonist; pKi 7.4; human; PMID 22413863)
SM-337 (antagonist; pKi 8.4; human; PMID 19049347)
xevinapant (antagonist; pKi 8.3; human; PMID 21443232)
SM-122 (inhibitor, inhibition; pKi 8.7; human; PMID 19049347)

Target: baculoviral IAP repeat containing 3
Family: Inhibitors of apoptosis (IAP) protein family
Genes: human BIRC3; mouse Birc3; rat Birc3